RHEA:63228: spectinomycin + ATP = 9-O-adenylylspectinomycin + diphosphate

Left side:
- spectinomycin [spectinomycin(1+)]: CHEBI:146260; formula C14H25N2O7, charge 1; SMILES CN[C@H]1[C@@H](O)[C@@H]([NH2+]C)[C@H](O)[C@H]2O[C@@H]3O[C@H](C)CC(=O)[C@]3(O)O[C@H]12
- ATP [ATP(4−)]: CHEBI:30616; formula C10H12N5O13P3, charge -4; SMILES Nc1ncnc2c1ncn2[C@@H]1O[C@H](COP(=O)([O-])OP(=O)([O-])OP(=O)([O-])[O-])[C@@H](O)[C@H]1O
Right side:
- 9-O-adenylylspectinomycin [9-O-adenylylspectinomycin zwitterion]: CHEBI:146261; formula C24H36N7O13P, charge 0; SMILES CN[C@H]1[C@@H](O)[C@@H]([NH2+]C)[C@H](OP(=O)([O-])OC[C@H]2O[C@@H](n3cnc4c(N)ncnc43)[C@H](O)[C@@H]2O)[C@H]2O[C@@H]3O[C@H](C)CC(=O)[C@]3(O)O[C@H]12
- diphosphate [diphosphate(3−)]: CHEBI:33019; formula HO7P2, charge -3; SMILES O=P([O-])([O-])OP(=O)([O-])O
Reaction SMILES (left to right): [H][C@]12O[C@@H]3[C@@H](O)[C@H]([NH2+]C)[C@H](O)[C@H](NC)[C@H]3O[C@@]1(O)C(=O)C[C@@H](C)O2.NC1=NC=NC2=C1N=CN2[C@@H]1O[C@H](COP(=O)([O-])OP(=O)([O-])OP(=O)([O-])[O-])[C@@H](O)[C@H]1O>>[H][C@]12O[C@H]3[C@H](O[C@@]1(O)C(=O)C[C@@H](C)O2)[C@@H](NC)[C@@H](O)[C@@H]([NH2+]C)[C@@H]3OP(=O)([O-])OC[C@H]1O[C@@H](N2C=NC3=C2N=CN=C3N)[C@H](O)[C@@H]1O.O=P([O-])([O-])OP(=O)([O-])O
Status: approved, chemically balanced.

Enzymes curated in Swiss-Prot (10 proteins, 10 organisms):
- Enterococcus faecalis (Streptococcus faecalis): spc, Spectinomycin 9-adenylyltransferase (Q07448; experimental; PMID:1659306)
- Agrobacterium tumefaciens: Aminoglycoside (3'') (9) adenylyltransferase (P14511; curator inference; PMID:2998941)
- Campylobacter jejuni: aad9, Spectinomycin 9-adenylyltransferase (Q4VR99; curator inference; PMID:15917546)
- Escherichia coli: aadA, Aminoglycoside (3'') (9) adenylyltransferase (P0AG05; curator inference; PMID:2986186, PMID:2997737)
- Klebsiella pneumoniae: aadA, Aminoglycoside (3'') (9) adenylyltransferase (P08881; by similarity)
- Salmonella typhimurium (strain LT2 / SGSC1412 / ATCC 700720): aadA, Aminoglycoside (3'') (9) adenylyltransferase (Q8ZPX9; curator inference; PMID:29871922)
- Shigella flexneri: aadA, Aminoglycoside (3'') (9) adenylyltransferase (P0AG06; curator inference; PMID:3517903)
- Staphylococcus aureus: ant, Spectinomycin 9-adenylyltransferase (P0A0D2; curator inference; PMID:2993813)
- Staphylococcus aureus (strain Mu50 / ATCC 700699): ant1, Spectinomycin 9-adenylyltransferase (P0A0D0; by similarity)
- Staphylococcus aureus (strain N315): ant1, Spectinomycin 9-adenylyltransferase (P0A0D1; by similarity)

Literature: PMID:16557683, PMID:29871922, PMID:1659306, PMID:360974
